Organism: Saccharomyces cerevisiae S288C
Source: CYC2008 curated catalogue

Subunits:
1. HHF1
2. HHT1
3. RRN10
4. RRN5
5. RRN9
6. UAF30

Method: Affinity Capture-MS
References: PMID 11500378

Complex: RNA polymerase I upstream activating factor complex